L-lysine degradation via acetylation pathway in Yarrowia lipolytica (strain CLIB 122 / E 150) (Yeast) (Candida lipolytica)

Class: Amino-acid degradation

Sub-pathway: glutarate from L-lysine
Step 1 of 6: Lysine acetyltransferase, gene LYC1 (YALI0E05533g), UniProt P41929, EC 2.3.1.306
  L-lysine + acetyl-CoA => N(6)-acetyl-L-lysine + CoA + H(+) [RHEA:69476] PMID:8082161
  Regulation: Activity is inhibited by 5-aminovalerate.
  Function: Lysine N-6-acetyl transferase (LAT) that catalyzes the first step of the lysine degradation pathway.
  Evidence for the pathway: experimental (PMID:8082161)
